Variant: PABPN1 mutation
KEGG variant 8106v1, Homo sapiens
Type: Loss of function
Gene: PABPN1  poly(A) binding protein nuclear 1

Variations:
  mutations; OmimVar: 602279

Networks:
  Spliceosome (nt06547)

Diseases:
  Oculopharyngeal muscular dystrophy (H00704)

References:
  Brais B et al. Short GCG expansions in the PABP2 gene cause oculopharyngeal muscular dystrophy. Nat Genet 18:164-7 (1998) PMID:9462747
